Translation factor modification and maturation

Organism: Bacillus subtilis 168
Source: SubtiWiki functional category

Genes and their functions:
- gsaB (BSU_08710): biosynthesis of heme, modification of efp
   product: glutamate-1-semialdehyde aminotransferase
   EC: 5.4.3.8
   reaction: (S)-4-amino-5-oxopentanoate => 5-aminolevulinate (according to UniProt)
   cofactors: pyridoxal phosphate (attached to Lys-267) (according to UniProt)
   modification: pyridoxal phosphate attached to Lys-267 (according to UniProt)
   localization: cytoplasm (according to Swiss-Prot)
- rimI (BSU_05930): acetylation of S18 and EF-Tu
   product: protein N-acetyltransferase
   EC: 2.3.1.128
   reaction: acetylation of S18 and EF-Tu [PMID 35398352]
   localization: cytoplasm (according to Swiss-Prot)
- yaaO (BSU_00270): control of efp modification
   product: putative arginine decarboxylase
   EC: 4.1.1.19
   reaction: the protein was reported to be involved in norspermidine production and biofilm disassembly [PMID 22541437]; however, this is not the case [PMID 24529384] and the original paper has been retracted
   cofactors: PLP (according to UniProt)
- yfkA (BSU_07955): control of efp modification
   product: putative Fe-S oxidoreductase
   cofactors: Fe-S cluster [PMID 29292548]
- ymfI (BSU_16870): modification of efp
   product: efp-5 aminopentanone reductase
   reaction: reduction of efp-5 aminopentanone to efp-5 aminopentanol [PMID 28787546]
   cofactors: NADPH [PMID 28787546]
- ynbB (BSU_17440): modification of efp
   product: putative C-S lyase
   cofactors: PLP (according to UniProt)
- ywlG (BSU_36910): control of efp modification

Parent categories: Information processing > Protein synthesis, modification and degradation > Translation
